IHF regulon
Escherichia coli str. K-12 substr. MG1655, CollecTF

Regulator gene: P0A6X7, integration host factor subunit alpha

Activated targets (5):
Operon b1224 to b1225
  - narG (b1224), nitrate reductase A subunit alpha: site TAAAACGTCTTAA at NC_000913.2:1278887-1278899, Beta-gal reporter assay, DNAse footprinting, EMSA, PMID 8419352
  - narI (b1227), nitrate reductase A subunit gamma
  - narJ (b1226), nitrate reductase 1 molybdenum cofactor assembly chaperone
  - narH (b1225), nitrate reductase A subunit beta
- fnr (b1334), DNA-binding transcriptional dual regulator FNR: site TTAAGGGTTTTCAA at NC_000913.2:1397673-1397686, Beta-gal reporter assay, DNAse footprinting, PMID 17293415
